Organism: Homo sapiens

Regulation collected from pathway and interaction resources:
- PRTN3 (Myeloblastin) activates [this gene product] [SIGNOR; PMID 15972951]

Intercellular roles and location: ecm, plasma membrane, secreted

Target: P0DOX5
Identifier: complex of P0DOX5